Relations of Homo sapiens ZCCHC8 in Comparative Toxicogenomics Database, through Pathway Commons
Pathway Commons computed the links between genes from records about chemicals. Many just mean that two genes share a chemical or a treatment in the cited papers.

ZCCHC8 has its state changed by OGA.
ZCCHC8 is affected by 2-methylcholine [PMID 21179406]; CGP 52608 [PMID 28238834]; FR900359 [PMID 37730182]; N(alpha)-methyl-L-tryptophan [PMID 31054353]; N,N,N',N'-tetrakis(2-pyridylmethyl)ethylenediamine [PMID 12756304]; Selenium [PMID 19244175]; Silver [PMID 26014281]; Vitamin E [PMID 19244175]; acrylamide [PMID 32763439]; benzo[a]pyrene [PMID 30157460]; benzo[a]pyrene diol epoxide I [PMID 20382639]; bisphenol A [PMID 31601247]; caffeine [PMID 35688186]; carbamazepine [PMID 25979313]; cobalt dichloride [PMID 19376846]; copper(II) sulfate [PMID 19549813]; cyclosporin A [PMID 20106945, 25562108]; diuron [PMID 35967413]; enzyme inhibitor [PMID 23301498]; ivermectin [PMID 32959892]; methotrexate [PMID 17400583]; methyl methanesulfonate [PMID 23649840]; naphthoquinone [PMID 23811387]; paracetamol [PMID 22230336]; ribonucleotide.
ZCCHC8 is affected by temozolomide [PMID 31758290]; trichostatin A [PMID 28542535]; valproic acid [PMID 23179753, 25979313, 28001369].
ZCCHC8 is in a complex with RORA.